Reaction: beta-D-fructose (MNXM1364098) + phosphate (MNXM9) = keto-D-fructose 6-phosphate (MNXM89629) + H2O (WATER)
Mass and charge balanced.
Compounds:
- beta-D-fructose (MNXM1364098; chebi:28645), C6H12O6, charge 0, SMILES OC[C@H]1O[C@](O)(CO)[C@@H](O)[C@@H]1O
- phosphate (MNXM9; chebi:43474), HO4P, charge -2, SMILES [H]OP(=O)([O-])[O-]
- keto-D-fructose 6-phosphate (MNXM89629; chebi:57579), C6H11O9P, charge -2, SMILES O=C(CO)[C@@H](O)[C@H](O)[C@H](O)COP(=O)([O-])[O-]
- H2O (WATER; mnx:WATER), H2O, charge 0, SMILES [H]O[H]

The same reaction in each source database:
- SABIO-RK: H2O + Fructose 6-phosphate = Phosphate + Fructose

Names: acid phosphatase; sugar-phosphatase; N-acylneuraminate-9-phosphatase
EC numbers: 3.1.3; 3.1.3.2 (acid phosphatase); 3.1.3.23 (sugar-phosphatase); 3.1.3.29 (N-acylneuraminate-9-phosphatase)
Source identifiers: SABIO-RK 9956
MetaNetX MNXR134141
